A KEGG ortholog group

[Functional classification]
  KEGG Orthology (KO) > Brite Hierarchies > Protein families: signaling and cellular processes > Transporters
  Transporters > Solute carrier family (SLC) > SLC29: Facilitative nucleoside transporter

Name of this ortholog: solute carrier family 29 (equilibrative nucleoside transporter), member 4
KEGG ortholog K03323
Symbol: SLC29A4, ENT4

[Genes in model organisms]
  Homo sapiens (human): SLC29A4
  Mus musculus (house mouse): Slc29a4
  Drosophila melanogaster (fruit fly): Ent3
  Rattus norvegicus (rat): Slc29a4
  Danio rerio (zebrafish): slc29a4a, slc29a4b

[Cross-references]
  GO: 0005337
  TC: 2.A.57.1.5

[References]
  Baldwin SA et al. The equilibrative nucleoside transporter family, SLC29. Pflugers Arch 447:735-43 (2004) doi:10.1007/s00424-003-1103-2
